prunasin and amygdalin biosynthesis

Organisms with evidence: Prunus dulcis, Prunus mume
Source: PlantCyc 17.0

Reactions in order:
1. L-phenylalanine + dioxygen + a reduced [NADPH-hemoprotein reductase] => N-hydroxy-L-phenylalanine + an oxidized [NADPH-hemoprotein reductase] + H2O + H+ (RXN-12066)
   enzyme: L-phenylalanine monooxygenase [Arabidopsis thaliana], encoded by CYP79A2 (AT5G05260). Note: CYP79A2 has a narrow substrate specificity. Neither tyrosine, tryptophan, methionine, nor homophenylalanine is metabolized by it. Tween 80, at a final concentration of 0.083% (v/v) stimulates the enzyme activity by 1.5 fold. Reduced glutathione, at a final concentration of 3 mM, also stimulates the enzyme activity.
2. N-hydroxy-L-phenylalanine + dioxygen + a reduced [NADPH-hemoprotein reductase] => N,N-dihydroxy-L-phenylalanine + an oxidized [NADPH-hemoprotein reductase] + H2O (RXN-12067)
   enzyme: N-hydroxy-L-phenylalanine monooxygenase [Arabidopsis thaliana], encoded by CYP79A2 (AT5G05260). Note: CYP79A2 has a narrow substrate specificity. Neither tyrosine, tryptophan, methionine, nor homophenylalanine is metabolized by it. Tween 80, at a final concentration of 0.083% (v/v) stimulates the enzyme activity by 1.5 fold. Reduced glutathione, at a final concentration of 3 mM, also stimulates the enzyme activity.
3. H+ + N,N-dihydroxy-L-phenylalanine => (E)-phenylacetaldehyde oxime + CO2 + H2O (RXN-12068)
   enzyme: N,N-dihydroxy-L-phenylalanine decarboxylase [Arabidopsis thaliana], encoded by CYP79A2 (AT5G05260). Note: CYP79A2 has a narrow substrate specificity. Neither tyrosine, tryptophan, methionine, nor homophenylalanine is metabolized by it. Tween 80, at a final concentration of 0.083% (v/v) stimulates the enzyme activity by 1.5 fold. Reduced glutathione, at a final concentration of 3 mM, also stimulates the enzyme activity.
4. (E)-phenylacetaldehyde oxime => (Z)-phenylacetaldehyde oxime (RXN-12065)
   no enzyme is linked to this step in the database
5. (Z)-phenylacetaldehyde oxime => phenylacetonitrile + H2O (EC 4.8.1.4; 4.99.1.7-RXN)
   no enzyme is linked to this step in the database
6. phenylacetonitrile + dioxygen + a reduced [NADPH-hemoprotein reductase] => (R)-mandelonitrile + H2O + an oxidized [NADPH-hemoprotein reductase] (EC 1.14.14.77; RXN-18098)
   no enzyme is linked to this step in the database
7. UDP-α-D-glucose + (R)-mandelonitrile => (R)-prunasin + UDP + H+ (EC 2.4.1.354; RXN-18095)
   enzyme: PdUGT94AF3 [Prunus dulcis], encoded by PdUGT94AF3
   enzyme: PdUGT85A19 [Prunus dulcis], encoded by PdUGT85A19
8. UDP-α-D-glucose + (R)-prunasin => (R)-amygdalin + UDP + H+ (EC 2.4.1; RXN-18094)
   enzyme: PdUGT94AF2 [Prunus dulcis], encoded by PdUGT94AF2
   enzyme: PdUGT94AF1 [Prunus dulcis], encoded by PdUGT94AF1

Genes (5): CYP79A2, PdUGT94AF3, PdUGT85A19, PdUGT94AF2, PdUGT94AF1

Identifier: PWY-7824
Pathway class: Cyanogenic Glucoside Biosynthesis
Expected taxonomic range: Rosaceae
References: PMID 25015725, 2684955, 26361733, 18192442

Summary:
General Background Cyanogenic glycosides are phytotoxic secondary metabolites found in several thousand plant species including a number of agriculturally important crops such as cassava, sorghum, flax and lotus. Chemically they are β-glycosides of α-hydroxynitriles. They are derived from amino acids, including tyrosine, phenylalanine, valine, leucine, isoleucine, and cyclopentenyl-glycine. Generally, a particular cyanogenic glycoside occurs only in one or two plant families, and conversely, only one or two cyanogenic glycosides are present in a given plant. In order to avoid self-intoxication cyanogenic glucosides are stored in the vacuole. Under pathogen or herbivore attacks they come in contact with activating enzymes (specific β-glucosidases and α-hydroxynitrile lyases) that reside in the cytoplasm or apoplastic space of the cells, releasing toxic hydrogen cyanide that serves as the first line of chemical defense [PMID 16667728]. While the most studied pathway of cyanogenic glucoside biosynthesis is that for dhurrin, all cyanogenic glycosides are synthesized from amino acids by conserved mechanisms, and the pathways only differ in the specificity of the enzymes involved. The pathways involve two cytochrome P450s and a glucosyltransferase. The first step, the conversion of the amino acid to an oxime, is catalyzed by a membrane-bound multifunctional cytochrome P450 that belongs to the CYP79 family. This is the rate-limiting step of the pathway, and the substrate preference of this enzyme is the major factor determining the content of different cyanogenic glucosides accumulated in a given species. The next step, the conversion of the aldoxime into a hydroxynitrile by dehydration and C-hydroxylation is catalyzed by a different membrane-bound multifunctional cytochrome P450 that belong to the CYP71 family. The substrate for the dehydration reaction is the (Z) isomer of the oxime, while the isomer produced by the CYP79 enzyme is known tio be the (E) isomer. While the two isomers do reach equilibrium without catalysis, the reaction is very slow and early observations indicated that the isomerization is catalyzed in vivo by an enzyme [PMID 2684955]. The identity of that enzyme responsible for the isomerization was revealed only in 2015, when it was shown to be one of the enzymatic activities of CYP71 enzymes [PMID 26361733]. Thus CYP71 enzymes are trifunctional, catalyzing isomerization, dehydration and C-hydroxylation. The last part of the pathway is catalyzed by soluble UDP-sugar glycosyltransferases that glycosylate the hydroxynitriles into cyanogenic glycosides. About This Pathway (R)-Amygdalin is a phenylalanine-derived cyanogenic diglucoside. It accumulates in seeds of rosaceous stone fruits such as bitter almonds, apricots, cherries, peaches and plums, and is responsible for the bitterness in the seeds [PMID 18192442]. Because of the high amounts of amygdalin in seeds, it was suggested that it may serve as a storage form for reduced nitrogen. Studies have shown that upon seed germination, amygdalin is metabolized to form hydrogen cyanide, which is detoxified into the amino acids L-asparagine and L-aspartate to provide nitrogen and carbonyl compounds for the developing seedlings [PMID 16652959, 12232341]. To find the cytochrome P450 enzymes that are involved in the biosynthesis of (R)-prunasin and (R)-amygdalin, the Prunus mume genome was searched for members of the CYP79 and CYP71 families. Candidate genes were heterologously coexpressed with yeast cytochrome P450 reductase in microsomes of Saccharomyces cerevisiae. When incubated with L-phenylalanine, CYP79D16 produced the corresponding aldoxime (a mixture of (E)-phenylacetaldoxime and (Z)-phenylacetaldehyde oxime), while CYP71AN24 converted the aldoxime to (R)-mandelonitrile [PMID 25015725].
